Organism: Bacillus subtilis 168
Source: SubtiWiki

Genes in order:
1. opuAA (BSU_02980): glycine betaine and arsenobetaine ABC transporter (ATP-binding protein)
2. opuAB (BSU_02990): glycine betaine and arsenobetaine ABC transporter (permease)
3. opuAC (BSU_03000): glycine betaine and arsenobetaine ABC transporter (binding protein)

Activated by: remA
Sigma factor: sigA

Operon: opuAA to opuAC operon
